MNXR180581: JM_Cre_653

Reaction: L-lysine (MNXM1364268) [side 1] + ATP (MNXM3) [side 1] = L-lysine (MNXM1364268) [side 2] + ADP (MNXM40333) [side 1]
Not balanced or not checked. Transport between compartments.
Compounds:
- L-lysine (MNXM1364268; chebi:32551), C6H15N2O2, charge 1, SMILES [NH3+]CCCC[C@H]([NH3+])C(=O)[O-]
- ATP (MNXM3; chebi:30616), C10H12N5O13P3, charge -4, SMILES NC1=NC=NC2=C1N=CN2[C@@H]1O[C@H](COP(=O)([O-])OP(=O)([O-])OP(=O)([O-])[O-])[C@@H](O)[C@H]1O
- ADP (MNXM40333; chebi:456216), C10H12N5O10P2, charge -3, SMILES NC1=NC=NC2=C1N=CN2[C@@H]1O[C@H](COP(=O)([O-])OP(=O)([O-])[O-])[C@@H](O)[C@H]1O

The same reaction in each source database:
- ModelSEED rxn34132 (JM_Cre_653): ATP [inside] + Lysine [inside] = ADP [inside] + Lysine [outside]
